aqua(edetic acid)chromium(III)
organism not stated, Comparative Toxicogenomics Database, MeSH C477055

Aqua(edetic acid)chromium(III) binds to protein:
- INS (PMID 2649638)
